SynGO synapse annotation of Mylk
Organism: Rattus norvegicus
Type: Gene Ontology causal activity model
Rationale: Figure 1: MLCK (MYLK) partially co-localizes with presynaptic marker SYT1 in immunofluorescence stainings. The imaging resolution does not enable a more specific annotation than "synapse".. Experimental description: M&M: "Dissociated cultures of hippocampal CA1-CA3 neurons were prepared from postnatal day 0 rats as described previously with minor modifications" antibody: anti-MLCK polyclonal antibody (Covance, Princeton, NJ)
Gene products: Mylk

Annotated activities:
1. activity of Mylk [cell-based assay, confocal microscopy, immunodetection assay: PMID 17093082]
   occurs in: synapse (part of hippocampal formation) [PMID 17093082]